Khdrbs1 (MGI:MGI:893579)
GO-CAM causal activity model. Organism: Mus musculus.

Annotated activities:
- Khdrbs1 acts causally upstream of or within negative regulation of transcription by RNA polymerase II [direct assay: PMID 12496368]
- Khdrbs1 acts causally upstream of or within regulation of RNA export from nucleus [direct assay: PMID 12496368]
- Khdrbs1 has poly(A) binding [sequence orthology: PMID 21984414]
- Khdrbs1 has poly(U) RNA binding [sequence orthology: PMID 21984414]
Other statements:
- Khdrbs1 (located in nucleus) [direct assay: PMID 25145264]